Complement C2 (C2, UniProt P06681)

Organism: Homo sapiens
EC: 3.4.21.43

Function
Component C2 which is part of the classical pathway of the complement system is cleaved by activated factor C1 into two fragments: C2b and C2a. C2a, a serine protease, then combines with complement factor C4b to generate the C3 or C5 convertase.

Reactions it takes part in
Complement C2 => C3C5 convertase (2) + Complement C2-B

Regulation
MBL2,MASP1,MASP2 complex activates (+) Complement C2